Reaction catalysed:
- (9Z)-octadecenoyl-CoA + reduced [NADPH--hemoprotein reductase] + O2 = (9Z)-18-hydroxyoctadecenoyl-CoA + oxidized [NADPH--hemoprotein reductase] + H2O + H(+)
- (9Z,12Z)-octadecadienoyl-CoA + reduced [NADPH--hemoprotein reductase] + O2 = (9Z,12Z)-18-hydroxyoctadecadienoyl-CoA + oxidized [NADPH--hemoprotein reductase] + H2O + H(+)
Rhea reactions: (9Z)-octadecenoyl-CoA + reduced [NADPH--hemoprotein reductase] + O2 = (9Z)-18-hydroxyoctadecenoyl-CoA + oxidized [NADPH--hemoprotein reductase] + H2O + H(+) (RHEA:45072); (9Z,12Z)-octadecadienoyl-CoA + reduced [NADPH--hemoprotein reductase] + O2 = (9Z,12Z)-18-hydroxyoctadecadienoyl-CoA + oxidized [NADPH--hemoprotein reductase] + H2O + H(+) (RHEA:45076)
Cofactors recorded on its proteins: heme (1)

Swiss-Prot proteins (1 in 1 organisms):
- Petunia hybrida (Petunia): CYP86A22 (B3RFJ6)

This is EC 1.14.14.129, long-chain acyl-CoA omega-monooxygenase.
Other names: CYP52M1; CYP86A22; long-chain acyl-CoA omega-hydroxylase
Class: Oxidoreductases (EC 1.-.-.-) > Acting on paired donors, with incorporation or reduction of molecular oxygen. The oxygen incorporated need not be derived from O2 (EC 1.14.-.-) > With reduced flavin or flavoprotein as one donor, and incorporation of one atom of oxygen (EC 1.14.14.-)
Comments:
- A cytochrome P450 (heme-thiolate) protein.
- The enzymes from solanaceous plants are involved in the biosynthesis of stigmatic estolide, a lipid-based polyester that forms a major component of the exudate.
- Formerly EC 1.14.13.204.
